Pathway: L-arginine biosynthesis
Organism: Yersinia enterocolitica serotype O:8 / biotype 1B (strain NCTC 13174 / 8081)

Class: Amino-acid biosynthesis

Regulator: Arginine repressor, gene argR (YE0413), UniProt A1JIU9
  Location: Cytoplasm
  Function: Regulates arginine biosynthesis genes.

Sub-pathway: L-arginine from L-ornithine and carbamoyl phosphate
Step 2 of 3: Argininosuccinate synthase, gene argG (YE2680), UniProt A1JTL6, EC 6.3.4.5
  L-citrulline + L-aspartate + ATP = 2-(N(omega)-L-arginino)succinate + AMP + diphosphate + H(+) [RHEA:10932]
  Location: Cytoplasm
  Evidence for the pathway: by sequence model
Step 3 of 3: Argininosuccinate lyase, gene argH (YE0121), UniProt A1JI24, EC 4.3.2.1
  2-(N(omega)-L-arginino)succinate = fumarate + L-arginine [RHEA:24020]
  Location: Cytoplasm
  Evidence for the pathway: by sequence model

Sub-pathway: N(2)-acetyl-L-ornithine from L-glutamate
Step 1 of 4: Amino-acid acetyltransferase, gene argA (YE3308), UniProt A1JPB6, EC 2.3.1.1
  L-glutamate + acetyl-CoA = N-acetyl-L-glutamate + CoA + H(+) [RHEA:24292]
  Location: Cytoplasm
  Evidence for the pathway: by sequence model
Step 2 of 4: Acetylglutamate kinase, gene argB (YE0120), UniProt A1JI23, EC 2.7.2.8
  N-acetyl-L-glutamate + ATP = N-acetyl-L-glutamyl 5-phosphate + ADP [RHEA:14629]
  Location: Cytoplasm
  Function: Catalyzes the ATP-dependent phosphorylation of N-acetyl-L-glutamate.
  Evidence for the pathway: by sequence model
